KANK4 (Homo sapiens): relations recorded in Comparative Toxicogenomics Database
Pathway Commons computed the links between genes from records about chemicals. Many just mean that two genes share a chemical or a treatment in the cited papers.

KANK4 has its expression controlled by NOG [PMID 27188386]; TGFB1 [PMID 30165855].
KANK4 is affected by 17beta-estradiol [PMID 30165855]; 2,3,7,8-tetrachlorodibenzodioxine [PMID 20106945]; 5-aza-2'-deoxycytidine [PMID 23300844]; Arsenic Trioxide [PMID 26705709]; Delta(9)-tetrahydrocannabinol [PMID 29691375]; N-nitrosodiethylamine [PMID 21527772]; aflatoxin B1 [PMID 21632981, 21641981, 27153756, 30157460]; all-trans-retinoic acid [PMID 21934132]; arsenite(3-) [PMID 23974009]; atrazine [PMID 22378314]; azathioprine [PMID 22623647]; benzo[a]pyrene [PMID 20106945, 21632981, 26238291, 27901495, 30157460]; benzo[e]pyrene [PMID 30157460]; bisphenol A [PMID 30903817, 31601247]; butanal [PMID 26079696]; carbamazepine [PMID 25979313]; cisplatin [PMID 23300844]; cyclosporin A [PMID 20106945, 21632981, 25562108]; cytarabine [PMID 21198554]; dorsomorphin [PMID 27188386]; hydralazine [PMID 17183730]; methapyrilene [PMID 30157460]; nickel atom [PMID 24768652, 25583101]; panobinostat [PMID 26272509, 27188386]; phenylmercury acetate [PMID 26272509, 27188386].
KANK4 is affected by propanal [PMID 26079696]; quercetin [PMID 21632981]; silicon dioxide [PMID 25895662]; sodium arsenite [PMID 34032870]; thapsigargin [PMID 22378314]; trichostatin A [PMID 24935251, 26272509, 27188386]; urethane [PMID 28818685]; valproic acid [PMID 17183730, 17963808, 23179753, 23527032, 24383497, 25979313 and 3 more]; vorinostat [PMID 26272509, 27188386].